a 2'-deoxyuridine in single-stranded DNA + H2O = a 2'-deoxyribose 5'-monophosphate in single-stranded DNA + uracil
Rhea reaction RHEA:81459

Left side:
- a 2'-deoxyuridine in single-stranded DNA: GENERIC:12847; reactive part a dUMP residue (CHEBI:133902)
- H2O [water]: CHEBI:15377; formula H2O, charge 0; SMILES O
Right side:
- a 2'-deoxyribose 5'-monophosphate in single-stranded DNA: GENERIC:19684; reactive part a 2'-deoxyribose 5'-monophosphate residue (CHEBI:139095)
- uracil: CHEBI:17568; formula C4H4N2O2, charge 0; SMILES O=c1cc[nH]c(=O)[nH]1
Reaction SMILES (left to right): *O[C@H]1C[C@H](N2C=CC(=O)NC2=O)O[C@@H]1COP(*)(=O)[O-].[H]O[H]>>*O[C@H]1CC(O)O[C@@H]1COP(*)(=O)[O-].O=C1C=CNC(=O)N1
Status: approved, chemically balanced.

Enzymes curated in Swiss-Prot (2 proteins, 2 organisms):
- Homo sapiens (Human): UNG, Uracil-DNA glycosylase (P13051; physiological direction left-to-right; experimental; PMID:12958596, PMID:15967827, PMID:17101234, PMID:22521144, PMID:7671300, PMID:8900285, PMID:9016624, PMID:9776759)
- Mus musculus (Mouse): Ung, Uracil-DNA glycosylase (P97931; physiological direction left-to-right; experimental; PMID:22521144, PMID:9016624)

Literature: PMID:7819187
